Chlorpyrifos (part 3 of 4)
Mus musculus, Comparative Toxicogenomics Database, MeSH D004390

- [Atrazine co-treated with Chlorpyrifos co-treated with Endosulfan] results in decreased expression of CYP2B9 mRNA (PMID 22515965)
- [Dietary Fats co-treated with 2-chloro-N-(4-chlorobiphenyl-2-yl)nicotinamide co-treated with Captan co-treated with Chlorpyrifos co-treated with thiacloprid co-treated with Thiophanate co-treated with Ziram] results in increased expression of CYP2B9 mRNA (PMID 32745781)
- [Dietary Fats co-treated with 2-chloro-N-(4-chlorobiphenyl-2-yl)nicotinamide co-treated with Captan co-treated with Chlorpyrifos co-treated with thiacloprid co-treated with Thiophanate co-treated with Ziram] results in increased expression of CYP2C29 mRNA (PMID 32745781)
- [Dietary Fats results in increased susceptibility to Chlorpyrifos] which results in decreased expression of CYP2C29 mRNA (PMID 29935250)
- [Endosulfan co-treated with Atrazine co-treated with Chlorpyrifos] results in increased expression of CYP2C29 mRNA (PMID 22515965)
- [Ziram co-treated with Thiophanate co-treated with Captan co-treated with Chlorpyrifos co-treated with 2-chloro-N-(4-chlorobiphenyl-2-yl)nicotinamide co-treated with thiacloprid] results in increased expression of CYP2C55 mRNA (PMID 32736067)
- [Atrazine co-treated with Chlorpyrifos co-treated with Endosulfan] results in increased expression of CYP3A11 mRNA (PMID 22515965)
- [Atrazine co-treated with Chlorpyrifos co-treated with Endosulfan] results in increased expression of CYP3A11 protein (PMID 22515965)
- [Ziram co-treated with Thiophanate co-treated with Captan co-treated with Chlorpyrifos co-treated with 2-chloro-N-(4-chlorobiphenyl-2-yl)nicotinamide co-treated with thiacloprid] results in increased expression of CYP3A11 mRNA (PMID 32736067)
- [Ziram co-treated with Thiophanate co-treated with Captan co-treated with Chlorpyrifos co-treated with 2-chloro-N-(4-chlorobiphenyl-2-yl)nicotinamide co-treated with thiacloprid] results in increased expression of CYP4A10 mRNA (PMID 32736067)
- [Dietary Fats co-treated with 2-chloro-N-(4-chlorobiphenyl-2-yl)nicotinamide co-treated with Captan co-treated with Chlorpyrifos co-treated with thiacloprid co-treated with Thiophanate co-treated with Ziram] results in increased expression of CYP4A14 mRNA (PMID 32745781)
- [Ziram co-treated with Thiophanate co-treated with Captan co-treated with Chlorpyrifos co-treated with 2-chloro-N-(4-chlorobiphenyl-2-yl)nicotinamide co-treated with thiacloprid] results in increased expression of CYP4A14 mRNA (PMID 32736067)
- Acetylcysteine inhibits the reaction [Chlorpyrifos results in increased expression of DDIT3 protein] (PMID 36252918)
- [Dietary Fats co-treated with 2-chloro-N-(4-chlorobiphenyl-2-yl)nicotinamide co-treated with Captan co-treated with Chlorpyrifos co-treated with thiacloprid co-treated with Thiophanate co-treated with Ziram] results in increased expression of DIO1 mRNA (PMID 32745781)
- [Chlorpyrifos co-treated with Triiodothyronine] results in decreased expression of DIO2 mRNA (PMID 34571837)
- [Ziram co-treated with Thiophanate co-treated with Captan co-treated with Chlorpyrifos co-treated with 2-chloro-N-(4-chlorobiphenyl-2-yl)nicotinamide co-treated with thiacloprid] results in increased expression of ECI1 mRNA (PMID 32736067)
- [Chlorpyrifos co-treated with Triiodothyronine] results in increased expression of ESR1 mRNA (PMID 34571837)
- Dietary Fats promotes the reaction [Chlorpyrifos results in decreased activity of FAAH protein] (PMID 29935250)
- Chlorpyrifos promotes the reaction [[Dexamethasone co-treated with 1-Methyl-3-isobutylxanthine co-treated with INS1 protein] results in increased expression of FABP4 mRNA] (PMID 32017950)
- Chlorpyrifos promotes the reaction [[Dexamethasone co-treated with 1-Methyl-3-isobutylxanthine co-treated with INS1 protein] results in increased expression of FABP4 protein] (PMID 32017950)
- Chlorpyrifos inhibits the reaction [Dextran Sulfate results in increased expression of FOXP3 mRNA] (PMID 31807802)
- [Atrazine co-treated with Chlorpyrifos co-treated with Endosulfan] results in increased expression of GADD45A mRNA (PMID 22515965)
- Hydrogen inhibits the reaction [Chlorpyrifos results in decreased expression of GCLC mRNA] (PMID 32955216)
- Hydrogen inhibits the reaction [Chlorpyrifos results in decreased expression of GCLM mRNA] (PMID 32955216)
- [Ziram co-treated with Thiophanate co-treated with Captan co-treated with Chlorpyrifos co-treated with 2-chloro-N-(4-chlorobiphenyl-2-yl)nicotinamide co-treated with thiacloprid] results in increased expression of GFAP protein (PMID 32736067)
- [Triiodothyronine co-treated with Chlorpyrifos] results in increased expression of GJA1 mRNA (PMID 34571837)
- Fulvestrant inhibits the reaction [Chlorpyrifos results in increased secretion of GNRH1 protein] (PMID 12088877)
- [cypermethrin co-treated with Chlorpyrifos] results in increased expression of GOT1 protein (PMID 15991261)
- Ginsenosides inhibits the reaction [Chlorpyrifos results in increased expression of GOT1 protein] (PMID 36152060)
- Plant Extracts inhibits the reaction [[cypermethrin co-treated with Chlorpyrifos] results in increased expression of GOT1 protein] (PMID 15991261)
- [cypermethrin co-treated with Chlorpyrifos] results in increased expression of GPT protein (PMID 15991261)
- Ginsenosides inhibits the reaction [Chlorpyrifos results in increased expression of GPT protein] (PMID 36152060)
- Plant Extracts inhibits the reaction [[cypermethrin co-treated with Chlorpyrifos] results in increased expression of GPT protein] (PMID 15991261)
- [cypermethrin co-treated with Chlorpyrifos] results in decreased activity of GPX1 protein (PMID 15991261)
- Hydrogen inhibits the reaction [Chlorpyrifos results in decreased expression of GPX1 mRNA] (PMID 32955216)
- Plant Extracts inhibits the reaction [[cypermethrin co-treated with Chlorpyrifos] results in decreased activity of GPX1 protein] (PMID 15991261)
- GSK3B protein affects the reaction [Chlorpyrifos results in increased phosphorylation of MAPT protein] (PMID 29665406)
- [cypermethrin co-treated with Chlorpyrifos] results in decreased activity of GSR protein (PMID 15991261)
- Plant Extracts inhibits the reaction [[cypermethrin co-treated with Chlorpyrifos] results in decreased activity of GSR protein] (PMID 15991261)
- [Atrazine co-treated with Chlorpyrifos co-treated with Endosulfan] results in increased expression of GSTM1 mRNA (PMID 22515965)
- [Atrazine co-treated with Chlorpyrifos co-treated with Endosulfan] results in increased expression of GSTM3 mRNA (PMID 22515965)
- [Dietary Fats co-treated with 2-chloro-N-(4-chlorobiphenyl-2-yl)nicotinamide co-treated with Captan co-treated with Chlorpyrifos co-treated with thiacloprid co-treated with Thiophanate co-treated with Ziram] results in increased expression of HMGCS2 mRNA (PMID 32745781)
- Chlorpyrifos inhibits the reaction [taxifolin results in decreased expression of HMOX1 protein] (PMID 31152760)
- Ginsenosides inhibits the reaction [Chlorpyrifos results in decreased expression of HMOX1 mRNA] (PMID 36152060)
- Chlorpyrifos promotes the reaction [Dextran Sulfate results in increased expression of HP protein] (PMID 31807802)
- taxifolin inhibits the reaction [Chlorpyrifos results in increased secretion of IFNG protein] (PMID 31152760)
- Chlorpyrifos inhibits the reaction [Dextran Sulfate results in increased expression of IL10 mRNA] (PMID 31807802)
- Chlorpyrifos inhibits the reaction [Streptozocin results in increased expression of IL10 mRNA] (PMID 33524429)
- [Chlorpyrifos co-treated with Streptozocin] results in increased expression of IL1B mRNA (PMID 33524429)
- ginsenoside Rg1 inhibits the reaction [Chlorpyrifos results in increased expression of IL1B protein] (PMID 36811218)
- ginsenoside Rg1 inhibits the reaction [Chlorpyrifos results in increased expression of IL6 protein] (PMID 36811218)
- Plant Extracts inhibits the reaction [Chlorpyrifos results in decreased expression of IL6 protein] (PMID 32120800)
- Polyphenols inhibits the reaction [Chlorpyrifos results in decreased expression of IL6 protein] (PMID 32120800)
- [Chlorpyrifos co-treated with 1-Methyl-3-isobutylxanthine co-treated with INS1 protein] results in increased expression of PPARG protein (PMID 32017950)
- Chlorpyrifos promotes the reaction [[Dexamethasone co-treated with 1-Methyl-3-isobutylxanthine co-treated with INS1 protein] results in increased expression of PPARG mRNA] (PMID 32017950)
- [Dietary Fats co-treated with 2-chloro-N-(4-chlorobiphenyl-2-yl)nicotinamide co-treated with Captan co-treated with Chlorpyrifos co-treated with thiacloprid co-treated with Thiophanate co-treated with Ziram] results in increased expression of INS1 protein (PMID 32745781)
- Hydrogen inhibits the reaction [Chlorpyrifos results in decreased expression of LDHA mRNA] (PMID 32955216)
- [Paraquat co-treated with Chlorpyrifos] results in decreased expression of MAP1LC3A protein (PMID 26884967)
- [Chlorpyrifos co-treated with DEET co-treated with Pyridostigmine Bromide] results in increased phosphorylation of MAPK8 protein (PMID 34528356)
- Chlorpyrifos results in increased phosphorylation of and results in increased expression of MAPT protein (PMID 34289071)
- Chlorpyrifos inhibits the reaction [Dietary Fats results in increased activity of MGLL protein] (PMID 29935250)
- [Paraquat co-treated with Chlorpyrifos] results in increased expression of MTOR protein (PMID 26884967)
- NCEH1 protein inhibits the reaction [[Chlorpyrifos metabolite co-treated with Cytidine Diphosphate Choline] results in increased abundance of Platelet Activating Factor] (PMID 18164358)
- NCEH1 protein results in increased susceptibility to Chlorpyrifos (PMID 18164358)
- Chlorpyrifos inhibits the reaction [taxifolin results in decreased expression of NFE2L2 protein] (PMID 31152760)
- Ginsenosides inhibits the reaction [Chlorpyrifos results in decreased expression of NFE2L2 mRNA] (PMID 36152060)
- Ginsenosides inhibits the reaction [Chlorpyrifos results in increased expression of NFKB1 mRNA] (PMID 36152060)
- [Chlorpyrifos co-treated with NGF protein] results in decreased expression of SLC7A11 mRNA (PMID 20600679)
- [Chlorpyrifos co-treated with NGF protein] results in increased expression of SLC17A8 mRNA (PMID 20600679)
- [Chlorpyrifos co-treated with NGF protein] results in increased expression of SLC1A1 mRNA (PMID 20600679)
- [Chlorpyrifos co-treated with NGF protein] results in increased expression of SLC1A2 mRNA (PMID 20600679)
- [Chlorpyrifos co-treated with NGF protein] results in increased expression of SLC1A3 mRNA (PMID 20600679)
- [Chlorpyrifos co-treated with NGF protein] results in increased expression of SLC1A4 mRNA (PMID 20600679)
- [Chlorpyrifos co-treated with NGF protein] results in increased expression of SLC1A5 mRNA (PMID 20600679)
- [Chlorpyrifos co-treated with NGF protein] results in increased expression of SLC1A6 mRNA (PMID 20600679)
- [Chlorpyrifos co-treated with NGF protein] results in increased expression of SLC1A7 mRNA (PMID 20600679)
- Hydrogen inhibits the reaction [Chlorpyrifos results in decreased expression of NOX4 mRNA] (PMID 32955216)
- Chlorpyrifos binds to and results in increased activity of NR1I2 protein (PMID 21115097)
- Chlorpyrifos binds to and results in increased activity of NR1I3 protein (PMID 18832183)
- Chlorpyrifos inhibits the reaction [Androstane-3,17-diol binds to and results in decreased activity of NR1I3 protein] (PMID 18832183)
- NR1I3 protein affects the susceptibility to [2-chloro-N-(4-chlorobiphenyl-2-yl)nicotinamide co-treated with Captan co-treated with Chlorpyrifos co-treated with Thiophanate co-treated with thiacloprid co-treated with Ziram] (PMID 29950287)
- VEGFA protein promotes the reaction [Chlorpyrifos results in increased expression of OCLN protein] (PMID 37263558)
- [Ziram co-treated with Thiophanate co-treated with Captan co-treated with Chlorpyrifos co-treated with 2-chloro-N-(4-chlorobiphenyl-2-yl)nicotinamide co-treated with thiacloprid] results in increased expression of PDGFRB protein (PMID 32736067)
- Chlorpyrifos promotes the reaction [Tretinoin results in increased expression of PLIN1 mRNA] (PMID 28291828)
- Lithium Chloride inhibits the reaction [Chlorpyrifos promotes the reaction [Tretinoin results in increased expression of PLIN1 mRNA]] (PMID 28291828)
- PON1 gene mutant form results in increased susceptibility to Chlorpyrifos (PMID 11022865)
- PON1 protein affects the susceptibility to Chlorpyrifos (PMID 32976529)
- Chlorpyrifos inhibits the reaction [Triiodothyronine results in increased expression of POU5F1 mRNA] (PMID 34571837)
- Chlorpyrifos inhibits the reaction [Dextran Sulfate results in increased expression of RORC mRNA alternative form] (PMID 31807802)
- Hydrogen inhibits the reaction [Chlorpyrifos results in increased expression of SCD1 mRNA] (PMID 32955216)
- [Dietary Fats co-treated with 2-chloro-N-(4-chlorobiphenyl-2-yl)nicotinamide co-treated with Captan co-treated with Chlorpyrifos co-treated with thiacloprid co-treated with Thiophanate co-treated with Ziram] results in increased expression of SERPINE1 mRNA (PMID 32745781)
- [Chlorpyrifos co-treated with lipopolysaccharide, Escherichia coli O111 B4] results in decreased expression of SFTPB mRNA (PMID 33900070)
- [Chlorpyrifos co-treated with lipopolysaccharide, Escherichia coli O111 B4] results in decreased expression of SFTPC mRNA (PMID 33900070)
- [Dietary Fats co-treated with 2-chloro-N-(4-chlorobiphenyl-2-yl)nicotinamide co-treated with Captan co-treated with Chlorpyrifos co-treated with thiacloprid co-treated with Thiophanate co-treated with Ziram] results in increased expression of SLC16A2 mRNA (PMID 32745781)
- Chlorpyrifos promotes the reaction [Hemicholinium 3 binds to SLC6A8 protein] (PMID 33007016)
- Chlorpyrifos promotes the reaction [Paraquat results in increased expression of SNCA protein] (PMID 26884967)
- [cypermethrin co-treated with Chlorpyrifos] results in decreased activity of SOD1 protein (PMID 15991261)
- Ginsenosides inhibits the reaction [Chlorpyrifos results in decreased expression of SOD1 protein] (PMID 36152060)
- Plant Extracts inhibits the reaction [[cypermethrin co-treated with Chlorpyrifos] results in decreased activity of SOD1 protein] (PMID 15991261)
- Hydrogen inhibits the reaction [Chlorpyrifos results in increased expression of SOD2 mRNA] (PMID 32955216)
- [Chlorpyrifos co-treated with Triiodothyronine] results in decreased expression of STRA8 mRNA (PMID 34571837)
- [Dietary Fats co-treated with 2-chloro-N-(4-chlorobiphenyl-2-yl)nicotinamide co-treated with Captan co-treated with Chlorpyrifos co-treated with thiacloprid co-treated with Thiophanate co-treated with Ziram] results in increased expression of SULT1B1 mRNA (PMID 32745781)
- [Chlorpyrifos co-treated with Triiodothyronine] results in decreased expression of SYCP1 mRNA (PMID 34571837)
- [Chlorpyrifos co-treated with Ethylenethiourea] results in decreased expression of TG mRNA (PMID 27905518)
- Chlorpyrifos inhibits the reaction [Streptozocin results in increased expression of TGFB1 mRNA] (PMID 33524429)
- [Triiodothyronine co-treated with Chlorpyrifos] results in decreased expression of THRA mRNA (PMID 34571837)
- Chlorpyrifos inhibits the reaction [Triiodothyronine results in increased expression of THRB mRNA] (PMID 34571837)
- [2-chloro-N-(4-chlorobiphenyl-2-yl)nicotinamide co-treated with Captan co-treated with Chlorpyrifos co-treated with thiacloprid co-treated with Thiophanate co-treated with Ziram] results in increased expression of THRSP mRNA (PMID 32745781)
- [Chlorpyrifos co-treated with Triiodothyronine] results in increased expression of THRSP mRNA (PMID 34571837)
- [Dietary Fats co-treated with 2-chloro-N-(4-chlorobiphenyl-2-yl)nicotinamide co-treated with Captan co-treated with Chlorpyrifos co-treated with thiacloprid co-treated with Thiophanate co-treated with Ziram] results in decreased expression of THRSP mRNA (PMID 32745781)
- Dietary Fats inhibits the reaction [[2-chloro-N-(4-chlorobiphenyl-2-yl)nicotinamide co-treated with Captan co-treated with Chlorpyrifos co-treated with thiacloprid co-treated with Thiophanate co-treated with Ziram] results in increased expression of THRSP mRNA] (PMID 32745781)
- Ginsenosides inhibits the reaction [Chlorpyrifos results in increased expression of TIMP1 mRNA] (PMID 36152060)
- Plant Extracts inhibits the reaction [Chlorpyrifos results in increased expression of TLR7 protein] (PMID 32120800)
- Polyphenols inhibits the reaction [Chlorpyrifos results in increased expression of TLR7 protein] (PMID 32120800)
- Chlorpyrifos affects the reaction [lipopolysaccharide, Escherichia coli O111 B4 results in increased expression of TNF mRNA] (PMID 33900070)
- Chlorpyrifos promotes the reaction [Dextran Sulfate results in increased expression of TNF mRNA] (PMID 31807802)
- ginsenoside Rg1 inhibits the reaction [Chlorpyrifos results in increased expression of TNF protein] (PMID 36811218)
- taxifolin inhibits the reaction [Chlorpyrifos results in increased secretion of TNF protein] (PMID 31152760)
- Plant Extracts inhibits the reaction [Chlorpyrifos results in increased expression of TRP53 protein] (PMID 32120800)
- Polyphenols inhibits the reaction [Chlorpyrifos results in increased expression of TRP53 protein] (PMID 32120800)
- [LY2109761 co-treated with Chlorpyrifos] affects the expression of TRPC1 mRNA (PMID 35114315)
- [LY2109761 co-treated with Chlorpyrifos] results in decreased expression of TRPC4 mRNA (PMID 35114315)
- [LY2109761 co-treated with Chlorpyrifos] affects the expression of TRPC5 mRNA (PMID 35114315)
- [Dietary Fats co-treated with 2-chloro-N-(4-chlorobiphenyl-2-yl)nicotinamide co-treated with Captan co-treated with Chlorpyrifos co-treated with thiacloprid co-treated with Thiophanate co-treated with Ziram] results in increased expression of UGT2B5 mRNA (PMID 32745781)
- [Triiodothyronine co-treated with Chlorpyrifos] results in decreased expression of WNT4 mRNA (PMID 34571837)
- Ginsenosides inhibits the reaction [Chlorpyrifos results in decreased expression of XIAP mRNA] (PMID 36152060)

Effects on cell and tissue processes:
- [2-chloro-N-(4-chlorobiphenyl-2-yl)nicotinamide co-treated with Captan co-treated with Chlorpyrifos co-treated with thiacloprid co-treated with Thiophanate co-treated with Ziram] affects acetate metabolic process, in Feces (PMID 32745781)
- [[2-chloro-N-(4-chlorobiphenyl-2-yl)nicotinamide co-treated with Captan co-treated with Chlorpyrifos co-treated with thiacloprid co-treated with Thiophanate co-treated with Ziram] affects acetate metabolic process] which results in increased abundance of Acetates, in Feces (PMID 32745781)
- ACHE protein affects the reaction [Chlorpyrifos results in increased activation of cysteine-type endopeptidase activity involved in apoptotic process], in Brain, Cell Line, Transformed (PMID 27737797)
- Chlorpyrifos results in increased activation of cysteine-type endopeptidase activity involved in apoptotic process, in Brain, Cell Line, Transformed (PMID 27737797)
- Chlorpyrifos results in increased alkaline phosphatase activity, in Serum (PMID 32955216)
- Hydrogen inhibits the reaction [Chlorpyrifos results in increased alkaline phosphatase activity], in Serum (PMID 32955216)
- Chlorpyrifos results in increased apoptotic process, in Neurons, Cell Line, Tumor (PMID 36252918)
- Chlorpyrifos results in increased apoptotic process, in Spermatogonia, Cell Line (PMID 30378422)
- Chlorpyrifos results in increased apoptotic process, in Sertoli Cells, Cell Line (PMID 30378422)
- Chlorpyrifos results in increased apoptotic process, in Leydig Cells, Cell Line (PMID 30378422)
- [Chlorpyrifos results in increased apoptotic process] which results in increased cysteine-type endopeptidase activity involved in apoptotic process, in Neurons, Cell Line, Tumor (PMID 36252918)
- Chlorpyrifos affects arachidonic acid metabolic process, in Lung (PMID 33900070)
- [Chlorpyrifos affects arachidonic acid metabolic process] which results in increased abundance of Arachidonic Acid, in Lung (PMID 33900070)
- ACHE protein affects the reaction [Chlorpyrifos results in decreased axon extension], in Embryo, Mammalian, Sensory Receptor Cells (PMID 18076960)
- Chlorpyrifos results in decreased axon extension, in Embryo, Mammalian, Sensory Receptor Cells (PMID 18076960)
- Chlorpyrifos inhibits the reaction [Lipopolysaccharides results in increased B cell proliferation], in Spleen, Cells, Cultured (PMID 32120800)
- Plant Extracts inhibits the reaction [Chlorpyrifos inhibits the reaction [Lipopolysaccharides results in increased B cell proliferation]], in Spleen, Cells, Cultured (PMID 32120800)
- Polyphenols inhibits the reaction [Chlorpyrifos inhibits the reaction [Lipopolysaccharides results in increased B cell proliferation]], in Spleen, Cells, Cultured (PMID 32120800)
- Chlorpyrifos affects behavior (PMID 32057829)
- Chlorpyrifos affects the reaction [APOE protein alternative form affects biological process involved in symbiotic interaction], in Intestines (PMID 31622728)
- Chlorpyrifos results in decreased carboxylesterase activity, in Liver (PMID 35225412)
- Chlorpyrifos affects carboxylic ester hydrolase activity, in Liver (PMID 33900070)
- Chlorpyrifos promotes the reaction [Dietary Fats results in decreased carboxylic ester hydrolase activity], in Liver (PMID 29935250)
- Chlorpyrifos promotes the reaction [[Dietary Fats results in decreased carboxylic ester hydrolase activity] which results in decreased hydrolysis of Esters], in Liver (PMID 29935250)
- Chlorpyrifos results in decreased carboxylic ester hydrolase activity, in Liver (PMID 29935250)
- Chlorpyrifos results in decreased carboxylic ester hydrolase activity, in Lung (PMID 33900070)
- [Chlorpyrifos results in decreased carboxylic ester hydrolase activity] which results in decreased hydrolysis of Esters, in Liver (PMID 29935250)
- Chlorpyrifos results in increased carboxylic ester hydrolase activity, in Adipose Tissue (PMID 29935250)
- [Chlorpyrifos results in increased carboxylic ester hydrolase activity] which results in increased hydrolysis of Esters, in Adipose Tissue (PMID 29935250)
- [Chlorpyrifos results in increased negative regulation of hydrolase activity] which results in decreased carboxylic ester hydrolase activity, in Liver (PMID 29097212)
- Dietary Fats inhibits the reaction [Chlorpyrifos results in increased carboxylic ester hydrolase activity], in Adipose Tissue (PMID 29935250)
- Dietary Fats inhibits the reaction [[Chlorpyrifos results in increased carboxylic ester hydrolase activity] which results in increased hydrolysis of Esters], in Adipose Tissue (PMID 29935250)
- Dietary Fats promotes the reaction [Chlorpyrifos results in decreased carboxylic ester hydrolase activity], in Liver (PMID 29935250)
- Dietary Fats promotes the reaction [[Chlorpyrifos results in decreased carboxylic ester hydrolase activity] which results in decreased hydrolysis of Esters], in Liver (PMID 29935250)
- Dietary Fats promotes the reaction [[Chlorpyrifos results in increased negative regulation of hydrolase activity] which results in decreased carboxylic ester hydrolase activity], in Liver (PMID 29097212)
- Acetylcysteine inhibits the reaction [Chlorpyrifos results in increased cell death], in Brain, Cell Line, Transformed (PMID 27163631)
- Acetylcysteine inhibits the reaction [CHRNA7 mutant form promotes the reaction [Chlorpyrifos results in increased cell death]], in Brain, Cell Line, Transformed (PMID 27163631)
- Acetylcysteine inhibits the reaction [NGFR protein promotes the reaction [Chlorpyrifos results in increased cell death]], in Brain, Cell Line, Transformed (PMID 27163631)
- ACHE protein affects the reaction [Acetylcysteine inhibits the reaction [Chlorpyrifos results in increased cell death]], in Brain, Cell Line, Transformed (PMID 27163631)
- ACHE protein affects the reaction [Chlorpyrifos results in increased cell death], in Basal Forebrain, Cholinergic Neurons, Cell Line, Tumor (PMID 26210949)
- Chlorpyrifos results in increased cell death, in Basal Forebrain, Cholinergic Neurons, Cell Line, Tumor (PMID 26210949)
- Chlorpyrifos results in increased cell death, in Brain, Cell Line, Transformed (PMID 27163631)
- Chlorpyrifos results in increased cell death, in Neurons, Cell Line, Tumor (PMID 29665406)
- CHRNA7 mutant form promotes the reaction [Chlorpyrifos results in increased cell death], in Brain, Cell Line, Transformed (PMID 27163631)
- Dizocilpine Maleate inhibits the reaction [Chlorpyrifos results in increased cell death], in Neurons, Cell Line, Tumor (PMID 29665406)
- GSK3B protein affects the reaction [Chlorpyrifos results in increased cell death], in Neurons, Cell Line, Tumor (PMID 29665406)
- NGFR protein promotes the reaction [Chlorpyrifos results in increased cell death], in Brain, Cell Line, Transformed (PMID 27163631)
- Chlorpyrifos results in decreased cell growth, in Neurons, Cell Line, Tumor (PMID 29665406)
- GSK3B protein affects the reaction [Chlorpyrifos results in decreased cell growth], in Neurons, Cell Line, Tumor (PMID 29665406)
- Chlorpyrifos affects cell population proliferation, in Embryonic Stem Cells, Cell Line (PMID 25137620)
- Chlorpyrifos affects cell population proliferation, in Adipocytes, Stem Cells, Cells, Cultured (PMID 26018426)
- [Ziram co-treated with Thiophanate co-treated with Captan co-treated with Chlorpyrifos co-treated with 2-chloro-N-(4-chlorobiphenyl-2-yl)nicotinamide co-treated with thiacloprid] results in increased cell population proliferation, in Hippocampus, Astrocytes (PMID 32736067)
- Chlorpyrifos affects cellular metabolic process, in 3T3-L1 Cells (PMID 32017950)
- Chlorpyrifos affects cellular metabolic process, in Microglia, Cell Line, Transformed (PMID 33839396)
- Chlorpyrifos results in decreased cellular metabolic process, in Microglia, Cell Line, Transformed (PMID 31152760)
- Chlorpyrifos results in decreased cellular metabolic process, in Neurons, Cell Line, Tumor (PMID 36252918)
- Chlorpyrifos results in decreased cellular metabolic process, in Testis, Germ Cells, Cell Line (PMID 32798940)
- Chlorpyrifos results in decreased cellular metabolic process, in Spermatogonia, Cell Line (PMID 30378422)
- Chlorpyrifos results in decreased cellular metabolic process, in Sertoli Cells, Cell Line (PMID 30378422)
- Chlorpyrifos results in decreased cellular metabolic process, in Spleen, Cells, Cultured (PMID 32120800)
- Ellagic Acid inhibits the reaction [Chlorpyrifos results in decreased cellular metabolic process], in Spleen, Cells, Cultured (PMID 32120800)
- Plant Extracts inhibits the reaction [Chlorpyrifos results in decreased cellular metabolic process], in Spleen, Cells, Cultured (PMID 32120800)
- Polyphenols inhibits the reaction [Chlorpyrifos results in decreased cellular metabolic process], in Spleen, Cells, Cultured (PMID 32120800)
